Glycine biosynthesis in Petrotoga mobilis (strain DSM 10674 / SJ95)

Class: Amino-acid biosynthesis

Sub-pathway: glycine from L-serine
Step 1 of 1: Serine hydroxymethyltransferase, gene glyA (Pmob_1468), UniProt A9BIK8, EC 2.1.2.1
  (6R)-5,10-methylene-5,6,7,8-tetrahydrofolate + glycine + H2O = (6S)-5,6,7,8-tetrahydrofolate + L-serine [RHEA:15481]
  Cofactors: pyridoxal 5'-phosphate
  Location: Cytoplasm
  Function: Catalyzes the reversible interconversion of serine and glycine with tetrahydrofolate (THF) serving as the one-carbon carrier. This reaction serves as the major source of one-carbon groups required for the biosynthesis of purines, thymidylate, methionine, and other important biomolecules. Also exhibits THF-independent aldolase activity toward beta-hydroxyamino acids, producing glycine and aldehydes, via a retro-aldol mechanism.
  Evidence for the pathway: by sequence model
